phaeomelanin
Mammalia, Comparative Toxicogenomics Database, MeSH C016042

Interactions in context:
- [ASIP protein binds to MC1R protein] which results in increased chemical synthesis of phaeomelanin (PMID 21373989)
